ATF4: pathway-derived functional interactions
Reactome functional interaction network. Organism: Homo sapiens.

ATF4 acts on [expression control] ASNS, CGA, CXCR5, DISC1, HPGD, PPP1R15A, VIP.
ATF4 acts on and is inhibited (-) by [activation, inhibition] DCP2, DIS3, EXOSC1, EXOSC2, EXOSC3, EXOSC4, EXOSC5, EXOSC6, EXOSC7, EXOSC8, EXOSC9, KHSRP, PARN, TRIB3.
ATF4 is acted on by [expression control] BCLAF1, GTF2B, JUND, MYC, POU2F2, TAF1, TBP, USF1, YY1.
ATF4 is functionally linked, without direction, to [same complex, shared input] ATF2, ATF3, CEBPB, CEBPG, CREBBP, DDIT3, EP300, FOSL2.
ATF4 is functionally linked, without direction, to [same reaction] ATF6, NFYA, NFYB, NFYC.